Organism: Homo sapiens
Source: UniProt family, family

Members (17):
- GOLGA6A, GOLGA6B, GOLGA6C, GOLGA6D, GOLGA6L1, GOLGA6L10, GOLGA6L19, GOLGA6L2, GOLGA6L22, GOLGA6L24, GOLGA6L25, GOLGA6L26, GOLGA6L4, GOLGA6L6, GOLGA6L7, GOLGA6L9, GOLGA8O

Category: GOLGA6